Reaction: D-alanine + UDP-N-acetyl-alpha-D-muramoyl-L-alanyl-gamma-D-glutamyl-meso-2,6-diaminoheptanedioyl-D-alanine = UDP-N-acetylmuramoyl-L-alanyl-D-glutamyl-6-carboxy-L-lysyl-D-alanyl- D-alanine + H2O
Not balanced or not checked.
Compounds:
- D-alanine (MNXM1105731; chebi:57416), C3H7NO2, charge 0, SMILES C[C@@H]([NH3+])C(=O)[O-]
- UDP-N-acetyl-alpha-D-muramoyl-L-alanyl-gamma-D-glutamyl-meso-2,6-diaminoheptanedioyl-D-alanine (MNXM1372511; chebi:64420), C38H56N8O27P2, charge -4, SMILES CC(=O)N[C@H]1[C@@H](OP(=O)([O-])OP(=O)([O-])OC[C@H]2O[C@@H](N3C=CC(=O)NC3=O)[C@H](O)[C@@H]2O)O[C@H](CO)[C@@H](O)[C@@H]1O[C@H](C)C(=O)N[C@@H](C)C(=O)N[C@H](CCC(=O)N[C@@H](CCC[C@@H]([NH3+])C(=O)[O-])C(=O)N[C@H](C)C(=O)[O-])C(=O)[O-]
- UDP-N-acetylmuramoyl-L-alanyl-D-glutamyl-6-carboxy-L-lysyl-D-alanyl- D-alanine (MNXM732168; seedM:cpd02968)
- H2O (WATER; mnx:WATER), H2O, charge 0, SMILES [H]O[H]

The same reaction in each source database:
- ModelSEED: H2O + UDP-N-acetylmuramoyl-L-alanyl-D-glutamyl-6-carboxy-L-lysyl-D-alanyl- D-alanine = D-Alanine + UDP-N-acetylmuramoyl-L-Ala-D-gamma-Glu-6-carboxy-L-Lys-D-Ala

Names: UDP-N-acetylmuramoyl-L-alanyl-D-glutamyl-6-carboxy-L-lysyl-D-alanyl-D-alanine carboxypeptidase; D-alanine carboxypeptidase; D-alanine carboxypeptidase I; D-alanine-D-alanine-carboxypeptidase; D-alanyl-D-alanine carboxypeptidase; D-alanyl-D-alanine peptidase; DD-carboxypeptidase; DD-peptidase; PBP5; PdcA; R08850; UDP-N-acetylmuramoyl-tetrapeptidyl-D-alanine alanine-hydrolase; VanY; carboxypeptidase D-alanyl-D-alanine; carboxypeptidase I; muramoylpentapeptide carboxypeptidase; penicillin binding protein 5
EC numbers: 3.4.17.8 (muramoylpentapeptide carboxypeptidase)
Source identifiers: ModelSEED rxn14135
MetaNetX MNXR150442
